TMX1: innate immunity interactions
Curated in InnateDB. Organism: Homo sapiens.

ADRB2 interacts with TMX1 (physical association). coimmunoprecipitation, epithelial cell, embryonic kidney cell line, PMID 23798571; affinity chromatography technology, PMID 23798571